Pathway figure: Proposed catalytic cycles
Paper: Pathway-divergent coupling of alkynes and cyclobutenes through enantioselective cobalt catalysis. Jiwu Zhang, et al. Nat Commun. 2025;16(NA). PMC12216193, F8

Caption: Catalytic cycles for pathway-divergent cobalt-catalyzed enantioselective reductive coupling and [2 + 2] cycloaddition of alkynes and cyclobutenes were proposed based on experimental observations and DFT calculations
